MNXR143283: Phosphatidylinositol 3 phosphate 5 kinase yeast specfic

Reaction: 1 Phosphatidyl D myo inositol 3 5 bisphosphate (yeast specific) + 100 ADP = 100 ATP + Phosphatidyl 1D myo 3 inositol (yeast specific)
Not balanced or not checked.

The same reaction in each source database:
- BiGG PI3P5K_SC (Phosphatidylinositol 3 phosphate 5 kinase yeast specfic): ADP C10H12N5O10P2 + H+ + 0.01 1 Phosphatidyl D myo inositol 3 5 bisphosphate  yeast specific C4140H7444O1900P300 = ATP C10H12N5O13P3 + 0.01 Phosphatidyl 1D myo 3 inositol  yeast specific C4140H7544O1600P200
